Organism: Bos taurus
Type: enzyme
EC: 2.7.4.6, 2.7.4.18, 2.7.13.3, 2.7.11.1, 3.1.11.-, 3.1.24.-
General function: Nucleotide transport and metabolism
Specific function: Major role in the synthesis of nucleoside triphosphates other than ATP. Possesses nucleoside-diphosphate kinase, serine/threonine-specific protein kinase, geranyl and farnesyl pyrophosphate kinase, histidine protein kinase and 3'-5' exonuclease activities. Involved in cell proliferation, differentiation and development, signal transduction, G protein-coupled receptor endocytosis, and gene expression. Required for neural development including neural patterning and cell fate determination.

Associated metabolites
Pyrophosphate; Magnesium; ADP

Protein: Nucleoside diphosphate kinase A 1 (gene NME1-1, UniProt P52174, BMDBP00503)